Reaction: MobA-M1 (MNXM1137199) + apoTorA (MNXM1137206) = Enzyme-ligand complex (MNXM162296)
Not balanced or not checked.

The same reaction in each source database:
- SABIO-RK: MobA-M1 + apoTorA = Enzyme-ligand complex

Names: molybdenum cofactor guanylyltransferase
EC numbers: 2.7.7.77 (molybdenum cofactor guanylyltransferase)
Source identifiers: SABIO-RK 15338
MetaNetX MNXR194798
